Selenocysteinyl-tRNA(Sec) biosynthesis in Elusimicrobium minutum (strain Pei191)

Class: Aminoacyl-tRNA biosynthesis

Sub-pathway: L-seryl-tRNA(Sec) from L-serine and tRNA(Sec)
Step 1 of 1: Serine--tRNA ligase, gene serS (Emin_1503), UniProt B2KEV5, EC 6.1.1.11
  tRNA(Ser) + L-serine + ATP = L-seryl-tRNA(Ser) + AMP + diphosphate + H(+) [RHEA:12292]
  tRNA(Sec) + L-serine + ATP = L-seryl-tRNA(Sec) + AMP + diphosphate + H(+) [RHEA:42580]
  Location: Cytoplasm
  Function: Catalyzes the attachment of serine to tRNA(Ser). Is also able to aminoacylate tRNA(Sec) with serine, to form the misacylated tRNA L-seryl-tRNA(Sec), which will be further converted into selenocysteinyl-tRNA(Sec).
  Evidence for the pathway: by sequence model
